Candidate Homo sapiens genes, from OCR of the figure and alias matching: ICAM3, DNMBP, RHOT1, MIF, UNK, KLK2, GNE, IL6, KLK3, KRT18, SPDEF, JUND, COX7C, ARHGEF3, MCL1, SOD2, ID2, BTG2, COX8A, PDLIM5

Caption: Ingenuity pathway analysis on AP-1 related gene network. Green and red nodes represent repressed and induced genes in androgen-independent prostate samples comparing androgen-dependent prostate samples, respectively.
Paper: Transcription factor and microRNA regulation in androgen-dependent and -independent prostate cancer cells. Guohua Wang, et al. BMC Genomics. 2008;9(Suppl 2):S22-S22. PMC2559887, Figure 2
Pathway figure: Ingenuity pathway analysis on AP-1 related gene network
